Organism: Saccharomyces cerevisiae S288C
Location: Membrane; Multi-pass membrane protein
General function: Involved in transport
Specific function: High-affinity permease for histidine

Metabolites:
L-Histidine; hydron

Gene Ontology:
Component: cell part; membrane; membrane part; intrinsic to membrane; integral to membrane
Function: transporter activity; transmembrane transporter activity; active transmembrane transporter activity; amine transmembrane transporter activity; amino acid transmembrane transporter activity
Process: amino acid transport; transmembrane transport; establishment of localization; transport; amine transport

References:
PMID 3905514, PMID 7645350, PMID 9169869, PMID 14562106, PMID 16847258

Protein: Histidine permease (HIP1, YGR191W, UniProt P06775)